H+-transporting two-sector ATPase (F-type, mitochondrial) (EC 7.1.2.2): catalytic mechanism

Mitochondrial membrane ATP synthase (F1F0 ATP synthase or Complex V) produces ATP from ADP in the presence of a proton gradient across the membrane which is generated by electron transport complexes of the respiratory chain. F-type ATPases consist of two structural domains, F1, containing the extramembraneous catalytic core, and F0, containing the membrane proton channel, linked together by a central stalk and a peripheral stalk. Subunits alpha and beta form the catalytic core in F1. F-type-ATPase utilises the proton motive force generated by photosynthesis and oxidative phosphorylation to synthesise ATP. It also catalyses the hydrolysis of ATP. During catalysis, ATP synthesis in the catalytic domain of F1 is coupled via a rotary mechanism of the central stalk subunits to proton translocation. Rotation of the central stalk against the surrounding alpha3beta3 subunits leads to hydrolysis of ATP in three separate catalytic sites on the beta subunits.
Reference protein: ATP synthase F(1) complex subunit alpha, mitochondrial, ATP5F1A (P19483) of Bos taurus (Bovine); ATP synthase F(1) complex catalytic subunit beta, mitochondrial, ATP5F1B (P00829) of Bos taurus (Bovine); ATP synthase F(1) complex subunit gamma, mitochondrial, ATP5F1C (P05631) of Bos taurus (Bovine); ATPase inhibitor, mitochondrial, ATP5IF1 (P01096) of Bos taurus (Bovine)
Reaction: water (CHEBI:15377) + hydron (CHEBI:15378) + ATP(4-) (CHEBI:30616) => ADP(3-) (CHEBI:456216) + 2 hydron (CHEBI:15378) + hydrogenphosphate (CHEBI:43474)

Mechanism proposal 1 (rating 3 of 3): The most widely accepted mechanism of ATP synthase is the binding change mechanism. The mechanism suggests that the three catalytic sites of ATP synthase have different nucleotide binding affinities, of which one has very low substrate binding affinity, one can bind substrates reversibly and one has a very high affinity such that ATP can form spontaneously from ADP and Pi. The rotation of the central stalk, driven by the proton motive force, changes the conformation of the beta-subunits and thus the binding affinity of the 3 catalytic sites, taking each through cycles of the 3 affinity states and hence catalysing the synthesis and hydrolysis of ATP. Though, it is worthwhile to note that there are still disagreements on some of the proposals in the mechanism. The transition state of the phosphoryl transfer is general accepted as a pentacovalent phosphorus with 2 apical and 3 equatorial bonds. This transition state of the phosphoryl transfer is stabilised by 3 residues, alpha-Arg373, beta-Lys162 and beta-Arg189. In hydrolysis of ATP, beta-Glu188 polarises and activates a deprotonated water molecule for an inline nucleophilic attack on the terminal-phosphate of the ATP.
Step 1. The gamma phopshate of ATP deprotonates the first water, which deprotonates a second water, which attacks the gamma phosphate in a nucleophilic addition resulting in a pentavalent phosphate intermediate.
Step 2. The pentavalent phosphate collapses, releasing orthophosphate and ADP.
Chemical components: bimolecular nucleophilic addition, intermediate terminated, overall product formed, proton relay, rate-determining step, unimolecular elimination by the conjugate base, intermediate collapse, dephosphorylation, overall reactant used, intermediate formation, proton transfer
References: ATP Hydrolysis in the βTP and βDP Catalytic Sites of F1-ATPase (PMID:15315950); The structure of the central stalk in bovine F(1)-ATPase at 2.4 A resolution. (PMID:11062563); Importance of F1-ATPase Residue α-Arg-376 for Catalytic Transition State Stabilization† (PMID:10569931); The molecular mechanism of ATP synthesis by F1F0-ATP synthase (PMID:11997128); F1-ATPase, Roles of Three Catalytic Site Residues (PMID:9013618); The Role of β-Arg-182, an Essential Catalytic Site Residue inEscherichia coliF1-ATPase (PMID:10387006); Faculty of 1000 evaluation for Structure of bovine mitochondrial F(1)-ATPase with nucleotide bound to all three catalytic sites: implications for the mechanism of rotary catalysis. (PMID:11509182); Simulation of catalytic water activation in mitochondrial F1-ATPase using a hybrid quantum mechanics/molecular mechanics approach: an alternative role for β-Glu 188. (PMID:23320924); Robustness of the rotary catalysis mechanism of F1-ATPase. (PMID:24876384)

Catalytic residues:
- Lys212 (Lys162 in PDB 1bmf chain D, CATH 3.40.50.300): electrostatic stabiliser
- Glu238 (Glu188 in PDB 1bmf chain D, CATH 3.40.50.300): electrostatic stabiliser
- Arg239 (Arg189 in PDB 1bmf chain D, CATH 3.40.50.300): electrostatic stabiliser
- Arg416 (Arg373 in PDB 1bmf chain C, CATH 3.40.50.300): electrostatic stabiliser
